ZC3H12A
Type: protein
Organism: Homo sapiens
Identifier: Q5D1E8
Protein name: Endoribonuclease ZC3H12A

Targets:
1. ZC3H12A up-regulates the quantity of GATA2 by post transcriptional regulation. PMID 30842549
2. ZC3H12A up-regulates the quantity of TAL1 by post transcriptional regulation. PMID 30842549